stu-13 (WB:WBGene00006298)
GO-CAM causal activity model. Organism: Caenorhabditis elegans.

Annotated activities:
- WBGene00006298 acts causally upstream of or within mitotic cell cycle [mutant phenotype: PMID 9649522]
- WBGene00006298 acts causally upstream of or within embryo development ending in birth or egg hatching [mutant phenotype: PMID 9649522]